Equation: nitrate(out) + ATP + H2O = nitrate(in) + ADP + phosphate + H(+)
Left side:
- nitrate (outside): CHEBI:17632; formula NO3, charge -1; SMILES O=[N+]([O-])[O-]
- ATP [ATP(4−)]: CHEBI:30616; formula C10H12N5O13P3, charge -4; SMILES Nc1ncnc2c1ncn2[C@@H]1O[C@H](COP(=O)([O-])OP(=O)([O-])OP(=O)([O-])[O-])[C@@H](O)[C@H]1O
- H2O [water]: CHEBI:15377; formula H2O, charge 0; SMILES O
Right side:
- nitrate (inside): CHEBI:17632; formula NO3, charge -1; SMILES O=[N+]([O-])[O-]
- ADP [ADP(3−)]: CHEBI:456216; formula C10H12N5O10P2, charge -3; SMILES Nc1ncnc2c1ncn2[C@@H]1O[C@H](COP(=O)([O-])OP(=O)([O-])[O-])[C@@H](O)[C@H]1O
- phosphate [hydrogenphosphate]: CHEBI:43474; formula HO4P, charge -2; SMILES O=P([O-])([O-])O
- H(+) [hydron]: CHEBI:15378; formula H, charge 1; SMILES [H+]
Reaction SMILES (left to right): O=[N+]([O-])[O-].NC1=NC=NC2=C1N=CN2[C@@H]1O[C@H](COP(=O)([O-])OP(=O)([O-])OP(=O)([O-])[O-])[C@@H](O)[C@H]1O.[H]O[H]>>O=[N+]([O-])[O-].NC1=NC=NC2=C1N=CN2[C@@H]1O[C@H](COP(=O)([O-])OP(=O)([O-])[O-])[C@@H](O)[C@H]1O.O=P([O-])([O-])O.[H+]
Status: approved, transport across a membrane, chemically balanced.

Enzymes curated in Swiss-Prot (4 proteins, 2 organisms):
- Synechococcus elongatus (strain ATCC 33912 / PCC 7942 / FACHB-805) (Anacystis nidulans R2): nrtC (P38045; curator inference; PMID:7767600); nrtD (P38046; curator inference; PMID:7767600)
- Synechocystis sp. (strain ATCC 27184 / PCC 6803 / Kazusa): nrtD (P73265; by similarity); nrtC (P73450; by similarity)

Literature: PMID:7767600

Enzyme classification: EC 7.3.2.4, ABC-type nitrate transporter
Gene Ontology function: GO:0015414 ABC-type nitrate transporter activity
Cross-references: MetaCyc 3.6.3.26-RXN
Rhea entry RHEA:13181.
